HSF2
Organism: Homo sapiens
Identifier: Q03933
Protein name: Heat shock factor protein 2

Regulation collected from pathway and interaction resources:
UBE2I (SUMO-conjugating enzyme UBC9) inhibits HSF2 [BioGRID, HINT, HPRD, HPRD-phos, Lit-BM-17, SPIKE, Wang; PMID 11278381, 18211895, 16713569]
CUL3 (Cullin-3) inhibits HSF2 [Lit-BM-17, SIGNOR; PMID 19768582]
PCGF2 (Polycomb group RING finger protein 2) inhibits HSF2 [Lit-BM-17, SIGNOR; PMID 18211895]
AR (Androgen receptor) regulates transcription of HSF2 [HTRIdb; PMID 20610535]
HSF4 (Heat shock factor protein 4) represses transcription of HSF2 [ExTRI, NTNU.Curated; PMID 21792930]
TP63 (Tumor protein 63) induces transcription of HSF2 [HTRI, HTRIdb, PAZAR, DoRothEA confidence D; PMID 17521434]
USF1 (Upstream stimulatory factor 1) induces transcription of HSF2 [ExTRI, GEREDB, NTNU.Curated; PMID 12527426]
hsa-miR-18a* targets the mRNA of HSF2 [miRecords; PMID 20724452]
hsa-miR-18a-5p targets the mRNA of HSF2 [miRTarBase, miRecords; PMID 20724452]
Sumoylation at Lys82 by UBE2I [HPRD; PMID 11278381]
Sumoylation at Lys139 by UBE2I [HPRD; PMID 11278381]
Sumoylation at Lys151 by UBE2I [HPRD; PMID 11278381]
Binding partners, no direction known: BAG2 [HINT, IntAct; PMID 33961781, 25036637]; CEP76 [HuRI, IntAct; PMID 32296183]; HSF1 [DIP, HINT, HPRD, IntAct; PMID 26727490, 12813038, 16336210, 33961781, 35271311]; HSF2BP [HINT, HPRD, HuRI, IntAct; PMID 33961781, 9651507, 32296183]; HSF4 [BioGRID, HINT; PMID 21258402, 33961781]; HSPA2 [HINT, IntAct; PMID 33961781, 25036637]; NUP62 [HINT, HPRD, IntAct, Lit-BM-17; PMID 9367915, 25416956, 31515488]; TPM3 [HINT, HuRI, IntAct; PMID 25910212, 25416956, 31515488, 32296183]; WDR5 [HuRI, IntAct; PMID 25416956, 31515488, 32296183]

Intercellular roles and location: intracellular